Subunit: RPGRIP1
Organism: Homo sapiens

Complexes listed under this subunit:
RPGRIP1-SPATA7 complex: RPGRIP1, SPATA7 [CORUM; PMID 25398945]